# SLC2A4RG (SLC2A4 regulator)

Organism: Homo sapiens
Source: CollecTRI2
Regulator class: DNA-binding transcription factor
Content: signed links from curated resources and from text mining of abstracts (ExTRI2); counts in brackets are statements of an increase or a decrease

Activated targets (6):
- CDK1 (cyclin dependent kinase 1): ExTRI2; PMID 28979815
- CASP6 (caspase 6): ExTRI2; PMID 30686753
- CASP3 (caspase 3): ExTRI2; PMID 30686753
- TGFB1 (transforming growth factor beta 1): ExTRI2; PMID 24819318
- RAC1 (Rac family small GTPase 1): ExTRI2; PMID 21172654
- SLC2A4 (solute carrier family 2 member 4): ExTRI2, TRRUST (10 up, 1 down); PMID 14630949, 18216015, 16105857, 12133892, 15654919, 15235326, 23899560, 16620308

Targets with no sign in the literature, given a positive sign by the database's default rules (1):
- ROCK2 (Rho associated coiled-coil containing protein kinase 2): ExTRI2; PMID 26882474
